ModelSEED biochemistry: EC 2.7.4 (part 1 of 2)

190 reactions.

rxn11769 | rxn11769 | 6-Thioinosine 5'-monophosphate => 6-Thioinosine-5'-diphosphate | EC 2.7.4.-; not balanced as written (MI:H:1/O:3/P:1)
rxn11770 | rxn11770 | 6-Thioinosine-5'-diphosphate => 6-Thioinosine-5'-triphosphate | EC 2.7.4.-; dG'0 -209.1 +/- 1.5 kcal/mol (dGPredictor); not balanced as written (MI:O:3/P:1|CI:-1)
rxn12025 | R08241 | ATP + H+ + 6-Thioinosine 5'-monophosphate <=> ADP + 6-Thioinosine-5'-diphosphate | EC 2.7.4.-; KEGG R08241
rxn12026 | R08242 | ATP + 6-Thioinosine-5'-diphosphate <=> ADP + 6-Thioinosine-5'-triphosphate | EC 2.7.4.-; KEGG R08242
rxn16691 | CTP:farnesyl-phosphate phosphotransferase | CTP + trans,trans-Farnesyl phosphate <=> CDP + Farnesyldiphosphate | EC 2.7.4.-, 2.7.4.32; dG'0 -0.1 +/- 1.5 kcal/mol (dGPredictor); KEGG R09850; MetaCyc RXN-11626; Rhea 51684, 51685, 51686, 51687
rxn20839 | isopentenyl phosphate kinase | ATP + Isopentenyl phosphate <=> ADP + Isopentenyldiphosphate | EC 2.7.4.-, 2.7.4.26; dG'0 -0.4 +/- 1.5 kcal/mol (dGPredictor); KEGG R10093; MetaCyc RXN-10068; Rhea 33963, 33964, 33965, 33966; also called ATP:isopentenyl phosphate phosphotransferase
rxn22003 | RXN-11628.c | CTP + (2E,6E,10E)-geranylgeranyl monophosphate <=> CDP + Geranylgeranyl diphosphate | EC 2.7.4.-; dG'0 -0.1 +/- 1.5 kcal/mol (dGPredictor); MetaCyc RXN-11628
rxn23596 | RXN-13336.c | ATP + H+ + L-PHOSPHATIDATE <=> ADP + DIACYLGLYCEROL-PYROPHOSPHATE | EC 2.7.4.-; MetaCyc RXN-13336
rxn23597 | RXN-13336.e | ATP + H+ + L-PHOSPHATIDATE <=> ADP + DIACYLGLYCEROL-PYROPHOSPHATE | EC 2.7.4.-; MetaCyc RXN-13336; obsolete duplicate of rxn23596
rxn24429 | RXN-7763.c | phytolmonophosphate + Nucleoside-Triphosphates <=> Phytyl diphosphate + Nucleoside-Diphosphates | EC 2.7.4.-; MetaCyc RXN-7763
rxn24430 | RXN-7763.d | phytolmonophosphate + Nucleoside-Triphosphates <=> Phytyl diphosphate + Nucleoside-Diphosphates | EC 2.7.4.-; MetaCyc RXN-7763; obsolete duplicate of rxn24429, rxn24431
rxn24431 | RXN-7763.e | phytolmonophosphate + Nucleoside-Triphosphates <=> Phytyl diphosphate + Nucleoside-Diphosphates | EC 2.7.4.-; MetaCyc RXN-7763; obsolete duplicate of rxn24429, rxn24430
rxn34030 | Uridylate Kinase | ATP + Uracil Monophosphate <=> ADP + Uracil Diphosphate | EC 2.7.4.-; not balanced as written (CPDFORMERROR)
rxn34031 | Uridylate Kinase | ATP + Uracil Monophosphate <=> ADP + Uracil Diphosphate | EC 2.7.4.-; not balanced as written (CPDFORMERROR); obsolete duplicate of rxn34030
rxn37293 | RXN-7763.c.metaexp.ADP_ATP | ATP + phytolmonophosphate <=> ADP + Phytyl diphosphate | EC 2.7.4.-; dG'0 -0.4 +/- 1.5 kcal/mol (dGPredictor); MetaCyc RXN-7763
rxn37294 | RXN-7763.c.metaexp.CDP_CTP | CTP + phytolmonophosphate <=> CDP + Phytyl diphosphate | EC 2.7.4.-; dG'0 -0.1 +/- 1.5 kcal/mol (dGPredictor); MetaCyc RXN-7763; Rhea 49276, 49277, 49278, 49279
rxn37295 | RXN-7763.c.metaexp.DADP_DATP | dATP + phytolmonophosphate <=> dADP + Phytyl diphosphate | EC 2.7.4.-; dG'0 -0.4 +/- 1.5 kcal/mol (dGPredictor); MetaCyc RXN-7763
rxn37296 | RXN-7763.c.metaexp.DCDP_DCTP | dCTP + phytolmonophosphate <=> dCDP + Phytyl diphosphate | EC 2.7.4.-; dG'0 -0.1 +/- 1.5 kcal/mol (dGPredictor); MetaCyc RXN-7763
rxn37297 | RXN-7763.c.metaexp.DGDP_DGTP | dGTP + phytolmonophosphate <=> dGDP + Phytyl diphosphate | EC 2.7.4.-; dG'0 -0.1 +/- 1.5 kcal/mol (dGPredictor); MetaCyc RXN-7763
rxn37298 | RXN-7763.c.metaexp.DUDP_DUTP | dUTP + phytolmonophosphate <=> dUDP + Phytyl diphosphate | EC 2.7.4.-; dG'0 -0.1 +/- 1.5 kcal/mol (dGPredictor); MetaCyc RXN-7763
rxn37299 | RXN-7763.c.metaexp.GDP_GTP | GTP + phytolmonophosphate <=> GDP + Phytyl diphosphate | EC 2.7.4.-; dG'0 -0.1 +/- 1.5 kcal/mol (dGPredictor); MetaCyc RXN-7763
rxn37300 | RXN-7763.c.metaexp.IDP_ITP | ITP + phytolmonophosphate <=> IDP + Phytyl diphosphate | EC 2.7.4.-; dG'0 -0.1 +/- 1.5 kcal/mol (dGPredictor); MetaCyc RXN-7763
rxn37301 | RXN-7763.c.metaexp.TDP_TTP | TTP + phytolmonophosphate <=> dTDP + Phytyl diphosphate | EC 2.7.4.-; dG'0 -0.1 +/- 1.5 kcal/mol (dGPredictor); MetaCyc RXN-7763
rxn37302 | RXN-7763.c.metaexp.UDP_UTP | UTP + phytolmonophosphate <=> UDP + Phytyl diphosphate | EC 2.7.4.-; dG'0 -0.1 +/- 1.5 kcal/mol (dGPredictor); MetaCyc RXN-7763
rxn37303 | RXN-7763.d.metaexp.ADP_ATP | ATP + phytolmonophosphate <=> ADP + Phytyl diphosphate | EC 2.7.4.-; dG'0 -0.4 +/- 1.5 kcal/mol (dGPredictor); MetaCyc RXN-7763; obsolete duplicate of rxn37293, rxn37313
rxn37304 | RXN-7763.d.metaexp.CDP_CTP | CTP + phytolmonophosphate <=> CDP + Phytyl diphosphate | EC 2.7.4.-; dG'0 -0.1 +/- 1.5 kcal/mol (dGPredictor); MetaCyc RXN-7763; Rhea 49276, 49277, 49278, 49279; obsolete duplicate of rxn37294, rxn37314
rxn37305 | RXN-7763.d.metaexp.DADP_DATP | dATP + phytolmonophosphate <=> dADP + Phytyl diphosphate | EC 2.7.4.-; dG'0 -0.4 +/- 1.5 kcal/mol (dGPredictor); MetaCyc RXN-7763; obsolete duplicate of rxn37295, rxn37315
rxn37306 | RXN-7763.d.metaexp.DCDP_DCTP | dCTP + phytolmonophosphate <=> dCDP + Phytyl diphosphate | EC 2.7.4.-; dG'0 -0.1 +/- 1.5 kcal/mol (dGPredictor); MetaCyc RXN-7763; obsolete duplicate of rxn37296, rxn37316
rxn37307 | RXN-7763.d.metaexp.DGDP_DGTP | dGTP + phytolmonophosphate <=> dGDP + Phytyl diphosphate | EC 2.7.4.-; dG'0 -0.1 +/- 1.5 kcal/mol (dGPredictor); MetaCyc RXN-7763; obsolete duplicate of rxn37297, rxn37317
rxn37308 | RXN-7763.d.metaexp.DUDP_DUTP | dUTP + phytolmonophosphate <=> dUDP + Phytyl diphosphate | EC 2.7.4.-; dG'0 -0.1 +/- 1.5 kcal/mol (dGPredictor); MetaCyc RXN-7763; obsolete duplicate of rxn37298, rxn37318
rxn37309 | RXN-7763.d.metaexp.GDP_GTP | GTP + phytolmonophosphate <=> GDP + Phytyl diphosphate | EC 2.7.4.-; dG'0 -0.1 +/- 1.5 kcal/mol (dGPredictor); MetaCyc RXN-7763; obsolete duplicate of rxn37299, rxn37319
rxn37310 | RXN-7763.d.metaexp.IDP_ITP | ITP + phytolmonophosphate <=> IDP + Phytyl diphosphate | EC 2.7.4.-; dG'0 -0.1 +/- 1.5 kcal/mol (dGPredictor); MetaCyc RXN-7763; obsolete duplicate of rxn37300, rxn37320
rxn37311 | RXN-7763.d.metaexp.TDP_TTP | TTP + phytolmonophosphate <=> dTDP + Phytyl diphosphate | EC 2.7.4.-; dG'0 -0.1 +/- 1.5 kcal/mol (dGPredictor); MetaCyc RXN-7763; obsolete duplicate of rxn37301, rxn37321
rxn37312 | RXN-7763.d.metaexp.UDP_UTP | UTP + phytolmonophosphate <=> UDP + Phytyl diphosphate | EC 2.7.4.-; dG'0 -0.1 +/- 1.5 kcal/mol (dGPredictor); MetaCyc RXN-7763; obsolete duplicate of rxn37302, rxn37322
rxn37313 | RXN-7763.e.metaexp.ADP_ATP | ATP + phytolmonophosphate <=> ADP + Phytyl diphosphate | EC 2.7.4.-; dG'0 -0.4 +/- 1.5 kcal/mol (dGPredictor); MetaCyc RXN-7763; obsolete duplicate of rxn37293, rxn37303
rxn37314 | RXN-7763.e.metaexp.CDP_CTP | CTP + phytolmonophosphate <=> CDP + Phytyl diphosphate | EC 2.7.4.-; dG'0 -0.1 +/- 1.5 kcal/mol (dGPredictor); MetaCyc RXN-7763; Rhea 49276, 49277, 49278, 49279; obsolete duplicate of rxn37294, rxn37304
rxn37315 | RXN-7763.e.metaexp.DADP_DATP | dATP + phytolmonophosphate <=> dADP + Phytyl diphosphate | EC 2.7.4.-; dG'0 -0.4 +/- 1.5 kcal/mol (dGPredictor); MetaCyc RXN-7763; obsolete duplicate of rxn37295, rxn37305
rxn37316 | RXN-7763.e.metaexp.DCDP_DCTP | dCTP + phytolmonophosphate <=> dCDP + Phytyl diphosphate | EC 2.7.4.-; dG'0 -0.1 +/- 1.5 kcal/mol (dGPredictor); MetaCyc RXN-7763; obsolete duplicate of rxn37296, rxn37306
rxn37317 | RXN-7763.e.metaexp.DGDP_DGTP | dGTP + phytolmonophosphate <=> dGDP + Phytyl diphosphate | EC 2.7.4.-; dG'0 -0.1 +/- 1.5 kcal/mol (dGPredictor); MetaCyc RXN-7763; obsolete duplicate of rxn37297, rxn37307
rxn37318 | RXN-7763.e.metaexp.DUDP_DUTP | dUTP + phytolmonophosphate <=> dUDP + Phytyl diphosphate | EC 2.7.4.-; dG'0 -0.1 +/- 1.5 kcal/mol (dGPredictor); MetaCyc RXN-7763; obsolete duplicate of rxn37298, rxn37308
rxn37319 | RXN-7763.e.metaexp.GDP_GTP | GTP + phytolmonophosphate <=> GDP + Phytyl diphosphate | EC 2.7.4.-; dG'0 -0.1 +/- 1.5 kcal/mol (dGPredictor); MetaCyc RXN-7763; obsolete duplicate of rxn37299, rxn37309
rxn37320 | RXN-7763.e.metaexp.IDP_ITP | ITP + phytolmonophosphate <=> IDP + Phytyl diphosphate | EC 2.7.4.-; dG'0 -0.1 +/- 1.5 kcal/mol (dGPredictor); MetaCyc RXN-7763; obsolete duplicate of rxn37300, rxn37310
rxn37321 | RXN-7763.e.metaexp.TDP_TTP | TTP + phytolmonophosphate <=> dTDP + Phytyl diphosphate | EC 2.7.4.-; dG'0 -0.1 +/- 1.5 kcal/mol (dGPredictor); MetaCyc RXN-7763; obsolete duplicate of rxn37301, rxn37311
rxn37322 | RXN-7763.e.metaexp.UDP_UTP | UTP + phytolmonophosphate <=> UDP + Phytyl diphosphate | EC 2.7.4.-; dG'0 -0.1 +/- 1.5 kcal/mol (dGPredictor); MetaCyc RXN-7763; obsolete duplicate of rxn37302, rxn37312
rxn38973 | RXN-7763.c.chlamyexp.ADP_DGTP | ADP + Phytyl diphosphate => dGTP + phytolmonophosphate | EC 2.7.4.-
rxn38974 | RXN-7763.c.chlamyexp.ATP_DGDP | ATP + phytolmonophosphate => dGDP + Phytyl diphosphate | EC 2.7.4.-
rxn41180 | unnamed reaction | GDP => GTP + dGMP | EC 2.7.4.M1; MetaCyc RXN-17140; not balanced as written (MI:C:-10/H:-12/N:-5/O:-10/P:-2|CI:3)
rxn00104 | polyphosphate kinase | ATP + PPi <=> ADP + Triphosphate | EC 2.7.4.1; dG'0 -0.8 +/- 2.1 kcal/mol (dGPredictor); BiGG PPIK, PPK2, PPK2r; Rhea 29423, 29424, 29425, 29426
rxn06117 | ATP:polyphosphate phosphotransferase | ADP => ATP | EC 2.7.4.1; dG'0 -209.1 +/- 1.5 kcal/mol (dGPredictor); KEGG R02184; MetaCyc POLYPHOSPHATE-KINASE-RXN; Rhea 19573, 19574, 19575, 19576; also called ATP Synthase; polyphosphate kinase; polyphosphoric acid kinase; not balanced as written (MI:O:-3/P:-1|CI:1)
rxn09176 | polyphosphate kinase | ATP + Phosphate <=> ADP + PPi | EC 2.7.4.1; dG'0 -2.2 +/- 0.1 kcal/mol (eQuilibrator); BiGG PPKr; Rhea 29431, 29432, 29433, 29434
rxn33888 | Chloroplast ATP Synthase | ADP + 4.67 H+ => ATP | EC 2.7.4.1; dG'0 -209.1 +/- 1.5 kcal/mol (dGPredictor); KEGG R02184; MetaCyc POLYPHOSPHATE-KINASE-RXN; Rhea 19573, 19574, 19575, 19576; also called ATP Synthase; ATP:polyphosphate phosphotransferase; polyphosphate kinase; polyphosphoric acid kinase; not balanced as written (MI:H:-4.670/O:3/P:1|CI:-5.670); obsolete duplicate of rxn06117
rxn02322 | ATP:(R)-5-phosphomevalonate phosphotransferase | ATP + H+ + 5-phosphomevalonate <=> ADP + 5-diphosphomevalonate | EC 2.7.4.2; dG'0 -0.2 +/- 0.2 kcal/mol (openTECR); KEGG R03245; MetaCyc PHOSPHOMEVALONATE-KINASE-RXN; BiGG ERG8, PMEVK; Rhea 16341, 16342, 16343, 16344; also called 5-phosphomevalonate kinase; ATP:5-phosphomevalonate phosphotransferase; mevalonate phosphate kinase; mevalonate-5-phosphate kinase
rxn20592 | ATP:(R)-5-phosphomevalonate phosphotransferase | ATP + H+ + 5-phosphomevalonate <=> ADP + 5-diphosphomevalonate | EC 2.7.4.2; dG'0 -0.2 +/- 0.2 kcal/mol (openTECR); KEGG R03245; MetaCyc PHOSPHOMEVALONATE-KINASE-RXN; BiGG ERG8, PMEVK; Rhea 16341, 16342, 16343, 16344; also called 5-phosphomevalonate kinase; ATP:5-phosphomevalonate phosphotransferase; mevalonate phosphate kinase; mevalonate-5-phosphate kinase; obsolete duplicate of rxn02322
rxn00097 | ATP:AMP phosphotransferase | ATP + AMP <=> 2 ADP | EC 2.7.4.3; dG'0 -0.4 +/- 0.3 kcal/mol (openTECR); KEGG R00127; MetaCyc ADENYL-KIN-RXN; BiGG ADK1, ADK1_1, ADK1m, ADK2_1; Rhea 12973, 12974, 12975, 12976; also called 5'-AMP-kinase; Adenylate kinase; Adenylate kinase 2; Adenylic kinase
rxn27684 | adenylate kinase | ATP + AMP <=> 2 ADP | EC 2.7.4.3; dG'0 -0.4 +/- 0.3 kcal/mol (openTECR); KEGG R00127; MetaCyc ADENYL-KIN-RXN; BiGG ADK1, ADK1_1, ADK1m, ADK2_1; Rhea 12973, 12974, 12975, 12976; also called 5'-AMP-kinase; ATP:AMP phosphotransferase; Adenylate kinase 2; Adenylic kinase; obsolete duplicate of rxn00097, rxn27685
rxn27685 | Adenylokinase | ATP + AMP <=> 2 ADP | EC 2.7.4.3; dG'0 -0.4 +/- 0.3 kcal/mol (openTECR); KEGG R00127; MetaCyc ADENYL-KIN-RXN; BiGG ADK1, ADK1_1, ADK1m, ADK2_1; Rhea 12973, 12974, 12975, 12976; also called 5'-AMP-kinase; ATP:AMP phosphotransferase; Adenylate kinase; Adenylate kinase 2; obsolete duplicate of rxn00097, rxn27684
rxn01517 | ATP:dUMP phosphotransferase | ATP + dUMP <=> ADP + dUDP | EC 2.7.4.4, 2.7.4.9; dG'0 -0.5 +/- 1.5 kcal/mol (dGPredictor); KEGG R02098; MetaCyc RXN-14122; BiGG URA6_3, URIDK2, URIDK2r, URIDK2rn, URIDK3; Rhea 30655, 30656, 30657, 30658; also called uridylate kinase (dUMP); uridylatekinase-dUMP
rxn05814 | ATP:nucleoside-phosphate phosphotransferase | ATP + Nucleoside phosphate <=> ADP + NDP | EC 2.7.4.4; KEGG R00334
rxn20463 | NMP-kinase | ATP + H+ + Nucleoside-Monophosphates <=> ADP + Nucleoside-Diphosphates | EC 2.7.4.4; MetaCyc NUCLEOSIDE-PHOSPHATE-KINASE-RXN; also called ATP:nucleoside-phosphate phosphotransferase; nucleoside-phosphate kinase
rxn30447 | uridylate kinase (dUMP), nuclear | ATP + dUMP <=> ADP + dUDP | EC 2.7.4.4, 2.7.4.9; dG'0 -0.5 +/- 1.5 kcal/mol (dGPredictor); KEGG R02098; MetaCyc RXN-14122; BiGG URA6_3, URIDK2, URIDK2r, URIDK2rn, URIDK3; Rhea 30655, 30656, 30657, 30658; also called ATP:dUMP phosphotransferase; uridylate kinase (dUMP); uridylatekinase-dUMP; obsolete duplicate of rxn01517
rxn00107 | ATP:2'-deoxy-5-hydroxymethylcytidine-5'-diphosphate phosphotransferase | ATP + 2'-Deoxy-5-hydroxymethylcytidine-5'-diphosphate <=> ADP + 2'-Deoxy-5-hydroxymethylcytidine-5'-triphosphate | EC 2.7.4.6; dG'0 -0.3 +/- 1.5 kcal/mol (dGPredictor); KEGG R00139
rxn00117 | ATP:UDP phosphotransferase | ATP + UDP <=> ADP + UTP | EC 2.7.4.6; dG'0 -0.0 +/- 0.1 kcal/mol (openTECR); KEGG R00156; MetaCyc NUCLEOSIDE-DIP-KIN-RXN, UDPKIN-RXN; BiGG NDPK2, YNK1_1; Rhea 25098, 25099, 25100, 25101; also called NDK; Nucleoside 5'-diphosphate phosphotransferase; Nucleoside diphosphokinase; Nucleoside-diphosphate kinase
rxn00237 | ATP:GDP phosphotransferase | ATP + GDP <=> ADP + GTP | EC 2.7.4.6; dG'0 -0.0 +/- 0.0 kcal/mol (openTECR); KEGG R00330; MetaCyc GDPKIN-RXN, NUCLEOSIDE-DIP-KIN-RXN; BiGG NDPK1, YNK1_8; Rhea 27686, 27687, 27688, 27689; also called GDP phosphotransferase; gdp kinase; nucleoside-diphosphate kinase (ATP:GDP); nucleoside-diphosphatekinase-ATP-GDP
rxn00238 | ATP:nucleoside-diphosphate phosphotransferase | ATP + NDP <=> ADP + NTP | EC 2.7.4.6; KEGG R00331; Rhea 18113, 18114, 18115, 18116
rxn00409 | ATP:CDP phosphotransferase | ATP + CDP <=> ADP + CTP | EC 2.7.4.6; dG'0 -0.3 +/- 1.5 kcal/mol (dGPredictor); KEGG R00570; MetaCyc CDPKIN-RXN, NUCLEOSIDE-DIP-KIN-RXN; BiGG NDPK3, YNK1_2; Rhea 25237, 25238, 25239, 25240; also called cdp kinase; nucleoside-diphosphate kinase (ATP:CDP); nucleoside-diphosphatekinase-ATP-CDP
rxn00515 | ATP:IDP phosphotransferase | ATP + IDP <=> ADP + ITP | EC 2.7.4.6; dG'0 -0.0 +/- 0.0 kcal/mol (openTECR); KEGG R00722; MetaCyc RXN-14120; BiGG NDPK9, YNK1_9; Rhea 30347, 30348, 30349, 30350; also called nucleoside-diphophate kinase (ATP:IDP); nucleoside-diphosphate kinase (ATP:IDP)
rxn00839 | ATP:dADP phosphotransferase | ATP + dADP <=> ADP + dATP | EC 2.7.4.6; dG'0 1.5 +/- 0.5 kcal/mol (eQuilibrator); KEGG R01137; MetaCyc DADPKIN-RXN; BiGG NDPK8, YNK1_7; Rhea 27674, 27675, 27676, 27677; also called dADP phosphotransferase; dadp kinase; nucleoside-diphosphate kinase (ATP:dADP); nucleoside-diphosphatekinase-ATP-dADP
rxn01353 | ATP:dGDP phosphotransferase | ATP + dGDP <=> ADP + dGTP | EC 2.7.4.6; dG'0 -0.3 +/- 1.5 kcal/mol (dGPredictor); KEGG R01857; MetaCyc DGDPKIN-RXN; BiGG NDPK5, YNK1_3; Rhea 27690, 27691, 27692, 27693; also called dGDP phosphotransferase; dgdp kinase; nucleoside-diphosphate kinase (ATP:dGDP); nucleoside-diphosphatekinase-ATP-dGDP
rxn01512 | ATP:dTDP phosphotransferase | ATP + dTDP <=> ADP + TTP | EC 2.7.4.6; dG'0 -0.3 +/- 1.5 kcal/mol (dGPredictor); KEGG R02093; MetaCyc DTDPKIN-RXN; BiGG NDPK4, YNK1_6; Rhea 27682, 27683, 27684, 27685; also called dTDP phosphotransferase; dtdp kinase; nucleoside-diphosphate kinase (ATP:dTDP); nucleoside-diphosphatekinase-ATP-dTDP
rxn01673 | ATP:dCDP phosphotransferase | ATP + dCDP <=> ADP + dCTP | EC 2.7.4.6; dG'0 -0.3 +/- 1.5 kcal/mol (dGPredictor); KEGG R02326; MetaCyc DCDPKIN-RXN; BiGG NDPK7, YNK1_5; Rhea 27678, 27679, 27680, 27681; also called dCDP phosphotransferase; dcdp kinase; nucleoside-diphosphate kinase (ATP:dCDP); nucleoside-diphosphatekinase-ATP-dCDP
rxn01678 | ATP:dUDP phosphotransferase | ATP + dUDP <=> ADP + dUTP | EC 2.7.4.6; dG'0 -0.3 +/- 1.5 kcal/mol (dGPredictor); KEGG R02331; MetaCyc DUDPKIN-RXN; BiGG NDPK6, YNK1_4; Rhea 28582, 28583, 28584, 28585; also called dUDP phosphotransferase; dudp kinase; nucleoside-diphosphate kinase (ATP:dUDP); nucleoside-diphosphatekinase-ATP-dUDP
rxn02517 | ATP:dIDP phosphotransferase | ATP + dIDP <=> ADP + dITP | EC 2.7.4.6; dG'0 -0.3 +/- 1.5 kcal/mol (dGPredictor); KEGG R03530; MetaCyc RXN-14228; Rhea 30939, 30940, 30941, 30942
rxn19276 | CDPKIN-RXN.n | ATP + CDP <=> ADP + CTP | EC 2.7.4.6; dG'0 -0.3 +/- 1.5 kcal/mol (dGPredictor); KEGG R00570; MetaCyc CDPKIN-RXN, NUCLEOSIDE-DIP-KIN-RXN; BiGG NDPK3, YNK1_2; Rhea 25237, 25238, 25239, 25240; also called ATP:CDP phosphotransferase; cdp kinase; nucleoside-diphosphate kinase (ATP:CDP); nucleoside-diphosphatekinase-ATP-CDP; obsolete duplicate of rxn00409, rxn27747, rxn27748, rxn32981
rxn19384 | DADPKIN-RXN.n | ATP + dADP <=> ADP + dATP | EC 2.7.4.6; dG'0 1.5 +/- 0.5 kcal/mol (eQuilibrator); KEGG R01137; MetaCyc DADPKIN-RXN; BiGG NDPK8, YNK1_7; Rhea 27674, 27675, 27676, 27677; also called ATP:dADP phosphotransferase; dADP phosphotransferase; dadp kinase; nucleoside-diphosphate kinase (ATP:dADP); obsolete duplicate of rxn00839, rxn27777, rxn27778, rxn31847
rxn19449 | DCDPKIN-RXN.n | ATP + dCDP <=> ADP + dCTP | EC 2.7.4.6; dG'0 -0.3 +/- 1.5 kcal/mol (dGPredictor); KEGG R02326; MetaCyc DCDPKIN-RXN; BiGG NDPK7, YNK1_5; Rhea 27678, 27679, 27680, 27681; also called ATP:dCDP phosphotransferase; dCDP phosphotransferase; dcdp kinase; nucleoside-diphosphate kinase (ATP:dCDP); obsolete duplicate of rxn01673, rxn27780, rxn27781, rxn32308
rxn19465 | DGDPKIN-RXN.n | ATP + dGDP <=> ADP + dGTP | EC 2.7.4.6; dG'0 -0.3 +/- 1.5 kcal/mol (dGPredictor); KEGG R01857; MetaCyc DGDPKIN-RXN; BiGG NDPK5, YNK1_3; Rhea 27690, 27691, 27692, 27693; also called ATP:dGDP phosphotransferase; dGDP phosphotransferase; dgdp kinase; nucleoside-diphosphate kinase (ATP:dGDP); obsolete duplicate of rxn01353, rxn27786, rxn27787, rxn33383
rxn19643 | DTDPKIN-RXN.n | ATP + dTDP <=> ADP + TTP | EC 2.7.4.6; dG'0 -0.3 +/- 1.5 kcal/mol (dGPredictor); KEGG R02093; MetaCyc DTDPKIN-RXN; BiGG NDPK4, YNK1_6; Rhea 27682, 27683, 27684, 27685; also called ATP:dTDP phosphotransferase; dTDP phosphotransferase; dtdp kinase; nucleoside-diphosphate kinase (ATP:dTDP); obsolete duplicate of rxn01512, rxn27839, rxn27840, rxn32898
rxn19645 | DUDPKIN-RXN.n | ATP + dUDP <=> ADP + dUTP | EC 2.7.4.6; dG'0 -0.3 +/- 1.5 kcal/mol (dGPredictor); KEGG R02331; MetaCyc DUDPKIN-RXN; BiGG NDPK6, YNK1_4; Rhea 28582, 28583, 28584, 28585; also called ATP:dUDP phosphotransferase; dUDP phosphotransferase; dudp kinase; nucleoside-diphosphate kinase (ATP:dUDP); obsolete duplicate of rxn01678, rxn27842, rxn27843, rxn33340
rxn19769 | GDPKIN-RXN.n | ATP + GDP <=> ADP + GTP | EC 2.7.4.6; dG'0 -0.0 +/- 0.0 kcal/mol (openTECR); KEGG R00330; MetaCyc GDPKIN-RXN, NUCLEOSIDE-DIP-KIN-RXN; BiGG NDPK1, YNK1_8; Rhea 27686, 27687, 27688, 27689; also called ATP:GDP phosphotransferase; GDP phosphotransferase; gdp kinase; nucleoside-diphosphate kinase (ATP:GDP); obsolete duplicate of rxn00237, rxn27873, rxn27874, rxn33024
rxn20458 | nucleoside diphosphokinase | ATP + Ribonucleoside-Diphosphates <=> ADP + Ribonucleoside-Triphosphates | EC 2.7.4.6; MetaCyc NUCLEOSIDE-DIP-KIN-RXN; also called ATP:nucleoside-diphosphate phosphotransferase; NDK; Nucleoside 5'-diphosphate phosphotransferase; Nucleoside-diphosphate kinase
rxn20459 | nucleoside diphosphokinase | ATP + Ribonucleoside-Diphosphates <=> ADP + Ribonucleoside-Triphosphates | EC 2.7.4.6; MetaCyc NUCLEOSIDE-DIP-KIN-RXN; also called ATP:nucleoside-diphosphate phosphotransferase; NDK; Nucleoside 5'-diphosphate phosphotransferase; Nucleoside-diphosphate kinase; obsolete duplicate of rxn20458, rxn28041, rxn28043
rxn20461 | UDPKIN-RXN.n | ATP + UDP <=> ADP + UTP | EC 2.7.4.6; dG'0 -0.0 +/- 0.1 kcal/mol (openTECR); KEGG R00156; MetaCyc NUCLEOSIDE-DIP-KIN-RXN, UDPKIN-RXN; BiGG NDPK2, YNK1_1; Rhea 25098, 25099, 25100, 25101; also called ATP:UDP phosphotransferase; NDK; Nucleoside 5'-diphosphate phosphotransferase; Nucleoside diphosphokinase; obsolete duplicate of rxn00117, rxn28042, rxn28044, rxn33550
rxn27747 | CDPKIN-RXN.d | ATP + CDP <=> ADP + CTP | EC 2.7.4.6; dG'0 -0.3 +/- 1.5 kcal/mol (dGPredictor); KEGG R00570; MetaCyc CDPKIN-RXN, NUCLEOSIDE-DIP-KIN-RXN; BiGG NDPK3, YNK1_2; Rhea 25237, 25238, 25239, 25240; also called ATP:CDP phosphotransferase; cdp kinase; nucleoside-diphosphate kinase (ATP:CDP); nucleoside-diphosphatekinase-ATP-CDP; obsolete duplicate of rxn00409, rxn19276, rxn27748, rxn32981
rxn27748 | CDPKIN-RXN.m | ATP + CDP <=> ADP + CTP | EC 2.7.4.6; dG'0 -0.3 +/- 1.5 kcal/mol (dGPredictor); KEGG R00570; MetaCyc CDPKIN-RXN, NUCLEOSIDE-DIP-KIN-RXN; BiGG NDPK3, YNK1_2; Rhea 25237, 25238, 25239, 25240; also called ATP:CDP phosphotransferase; cdp kinase; nucleoside-diphosphate kinase (ATP:CDP); nucleoside-diphosphatekinase-ATP-CDP; obsolete duplicate of rxn00409, rxn19276, rxn27747, rxn32981
rxn27777 | DADPKIN-RXN.d | ATP + dADP <=> ADP + dATP | EC 2.7.4.6; dG'0 1.5 +/- 0.5 kcal/mol (eQuilibrator); KEGG R01137; MetaCyc DADPKIN-RXN; BiGG NDPK8, YNK1_7; Rhea 27674, 27675, 27676, 27677; also called ATP:dADP phosphotransferase; dADP phosphotransferase; dadp kinase; nucleoside-diphosphate kinase (ATP:dADP); obsolete duplicate of rxn00839, rxn19384, rxn27778, rxn31847
rxn27778 | DADPKIN-RXN.m | ATP + dADP <=> ADP + dATP | EC 2.7.4.6; dG'0 1.5 +/- 0.5 kcal/mol (eQuilibrator); KEGG R01137; MetaCyc DADPKIN-RXN; BiGG NDPK8, YNK1_7; Rhea 27674, 27675, 27676, 27677; also called ATP:dADP phosphotransferase; dADP phosphotransferase; dadp kinase; nucleoside-diphosphate kinase (ATP:dADP); obsolete duplicate of rxn00839, rxn19384, rxn27777, rxn31847
rxn27780 | DCDPKIN-RXN.d | ATP + dCDP <=> ADP + dCTP | EC 2.7.4.6; dG'0 -0.3 +/- 1.5 kcal/mol (dGPredictor); KEGG R02326; MetaCyc DCDPKIN-RXN; BiGG NDPK7, YNK1_5; Rhea 27678, 27679, 27680, 27681; also called ATP:dCDP phosphotransferase; dCDP phosphotransferase; dcdp kinase; nucleoside-diphosphate kinase (ATP:dCDP); obsolete duplicate of rxn01673, rxn19449, rxn27781, rxn32308
rxn27781 | DCDPKIN-RXN.m | ATP + dCDP <=> ADP + dCTP | EC 2.7.4.6; dG'0 -0.3 +/- 1.5 kcal/mol (dGPredictor); KEGG R02326; MetaCyc DCDPKIN-RXN; BiGG NDPK7, YNK1_5; Rhea 27678, 27679, 27680, 27681; also called ATP:dCDP phosphotransferase; dCDP phosphotransferase; dcdp kinase; nucleoside-diphosphate kinase (ATP:dCDP); obsolete duplicate of rxn01673, rxn19449, rxn27780, rxn32308
rxn27786 | DGDPKIN-RXN.d | ATP + dGDP <=> ADP + dGTP | EC 2.7.4.6; dG'0 -0.3 +/- 1.5 kcal/mol (dGPredictor); KEGG R01857; MetaCyc DGDPKIN-RXN; BiGG NDPK5, YNK1_3; Rhea 27690, 27691, 27692, 27693; also called ATP:dGDP phosphotransferase; dGDP phosphotransferase; dgdp kinase; nucleoside-diphosphate kinase (ATP:dGDP); obsolete duplicate of rxn01353, rxn19465, rxn27787, rxn33383
rxn27787 | DGDPKIN-RXN.m | ATP + dGDP <=> ADP + dGTP | EC 2.7.4.6; dG'0 -0.3 +/- 1.5 kcal/mol (dGPredictor); KEGG R01857; MetaCyc DGDPKIN-RXN; BiGG NDPK5, YNK1_3; Rhea 27690, 27691, 27692, 27693; also called ATP:dGDP phosphotransferase; dGDP phosphotransferase; dgdp kinase; nucleoside-diphosphate kinase (ATP:dGDP); obsolete duplicate of rxn01353, rxn19465, rxn27786, rxn33383
rxn27839 | DTDPKIN-RXN.d | ATP + dTDP <=> ADP + TTP | EC 2.7.4.6; dG'0 -0.3 +/- 1.5 kcal/mol (dGPredictor); KEGG R02093; MetaCyc DTDPKIN-RXN; BiGG NDPK4, YNK1_6; Rhea 27682, 27683, 27684, 27685; also called ATP:dTDP phosphotransferase; dTDP phosphotransferase; dtdp kinase; nucleoside-diphosphate kinase (ATP:dTDP); obsolete duplicate of rxn01512, rxn19643, rxn27840, rxn32898
rxn27840 | DTDPKIN-RXN.m | ATP + dTDP <=> ADP + TTP | EC 2.7.4.6; dG'0 -0.3 +/- 1.5 kcal/mol (dGPredictor); KEGG R02093; MetaCyc DTDPKIN-RXN; BiGG NDPK4, YNK1_6; Rhea 27682, 27683, 27684, 27685; also called ATP:dTDP phosphotransferase; dTDP phosphotransferase; dtdp kinase; nucleoside-diphosphate kinase (ATP:dTDP); obsolete duplicate of rxn01512, rxn19643, rxn27839, rxn32898
rxn27842 | DUDPKIN-RXN.d | ATP + dUDP <=> ADP + dUTP | EC 2.7.4.6; dG'0 -0.3 +/- 1.5 kcal/mol (dGPredictor); KEGG R02331; MetaCyc DUDPKIN-RXN; BiGG NDPK6, YNK1_4; Rhea 28582, 28583, 28584, 28585; also called ATP:dUDP phosphotransferase; dUDP phosphotransferase; dudp kinase; nucleoside-diphosphate kinase (ATP:dUDP); obsolete duplicate of rxn01678, rxn19645, rxn27843, rxn33340
rxn27843 | DUDPKIN-RXN.m | ATP + dUDP <=> ADP + dUTP | EC 2.7.4.6; dG'0 -0.3 +/- 1.5 kcal/mol (dGPredictor); KEGG R02331; MetaCyc DUDPKIN-RXN; BiGG NDPK6, YNK1_4; Rhea 28582, 28583, 28584, 28585; also called ATP:dUDP phosphotransferase; dUDP phosphotransferase; dudp kinase; nucleoside-diphosphate kinase (ATP:dUDP); obsolete duplicate of rxn01678, rxn19645, rxn27842, rxn33340
rxn27873 | GDPKIN-RXN.d | ATP + GDP <=> ADP + GTP | EC 2.7.4.6; dG'0 -0.0 +/- 0.0 kcal/mol (openTECR); KEGG R00330; MetaCyc GDPKIN-RXN, NUCLEOSIDE-DIP-KIN-RXN; BiGG NDPK1, YNK1_8; Rhea 27686, 27687, 27688, 27689; also called ATP:GDP phosphotransferase; GDP phosphotransferase; gdp kinase; nucleoside-diphosphate kinase (ATP:GDP); obsolete duplicate of rxn00237, rxn19769, rxn27874, rxn33024
rxn27874 | GDPKIN-RXN.m | ATP + GDP <=> ADP + GTP | EC 2.7.4.6; dG'0 -0.0 +/- 0.0 kcal/mol (openTECR); KEGG R00330; MetaCyc GDPKIN-RXN, NUCLEOSIDE-DIP-KIN-RXN; BiGG NDPK1, YNK1_8; Rhea 27686, 27687, 27688, 27689; also called ATP:GDP phosphotransferase; GDP phosphotransferase; gdp kinase; nucleoside-diphosphate kinase (ATP:GDP); obsolete duplicate of rxn00237, rxn19769, rxn27873, rxn33024
rxn28041 | NUCLEOSIDE-DIP-KIN-RXN.d | ATP + Ribonucleoside-Diphosphates <=> ADP + Ribonucleoside-Triphosphates | EC 2.7.4.6; MetaCyc NUCLEOSIDE-DIP-KIN-RXN; also called ATP:nucleoside-diphosphate phosphotransferase; NDK; Nucleoside 5'-diphosphate phosphotransferase; Nucleoside diphosphokinase; obsolete duplicate of rxn20458, rxn20459, rxn28043
rxn28042 | UDPKIN-RXN.d | ATP + UDP <=> ADP + UTP | EC 2.7.4.6; dG'0 -0.0 +/- 0.1 kcal/mol (openTECR); KEGG R00156; MetaCyc NUCLEOSIDE-DIP-KIN-RXN, UDPKIN-RXN; BiGG NDPK2, YNK1_1; Rhea 25098, 25099, 25100, 25101; also called ATP:UDP phosphotransferase; NDK; Nucleoside 5'-diphosphate phosphotransferase; Nucleoside diphosphokinase; obsolete duplicate of rxn00117, rxn20461, rxn28044, rxn33550
rxn28043 | Nucleoside-diphosphate kinase | ATP + Ribonucleoside-Diphosphates <=> ADP + Ribonucleoside-Triphosphates | EC 2.7.4.6; MetaCyc NUCLEOSIDE-DIP-KIN-RXN; also called ATP:nucleoside-diphosphate phosphotransferase; NDK; Nucleoside 5'-diphosphate phosphotransferase; Nucleoside diphosphokinase; obsolete duplicate of rxn20458, rxn20459, rxn28041